PUF4 (SGD:S000002982)
GO-CAM causal activity model. Organism: Saccharomyces cerevisiae S288C.

Annotated activities:
- PUF4 has mRNA binding [direct assay: PMID 18327269]
- PUF4 acts in intracellular protein localization [mutant phenotype: PMID 9150138]
- PUF4 acts in negative regulation of translation [direct assay: PMID 20427513]
- PUF4 acts in nuclear-transcribed mRNA catabolic process, deadenylation-dependent decay [genetic interaction: PMID 11101532]
- PUF4 acts in nuclear-transcribed mRNA catabolic process, deadenylation-dependent decay (input HO) [direct assay: PMID 17389596]
Other statements:
- PUF4 (located in cytoplasm) [high throughput direct assay: PMID 14562095]